POMZP3
Organism: Homo sapiens
Protein name: POM121 and ZP3 fusion protein

Receptors in cell-cell communication lists:
1. MERTK (Tyrosine-protein kinase Mer): listed by NicheNet v2